Pathway figure: Metabolic networks of longevity
Paper: Metabolic networks of longevity. Riekelt H. Houtkooper, et al. Cell. ;142(1):10.1016/j.cell.2010.06.029. PMC3852811, F1
Candidate Homo sapiens genes, from OCR of the figure and alias matching: INS, IGF1, PTEN, HIF1A

Caption: A simplified scheme for metabolic proteins that are involved in longevity. There are complex interactions among individual metabolic signaling pathways, such as the insulin/IGF1, TOR, AMPK, sirtuin and FOXO pathways. These interactions impact healthspan and longevity. For instance, the TOR pathway, which is activated in situations of nutrient excess, is not only linked to other nutrient-responsive pathways, such as the insulin/IGF1 pathway, but also to the CR-induced pathway involving AMPK and Foxa activation. Longevity promoting proteins are in green, proteins that when mutated increase longevity are in red, other proteins are indicated in blue; mammalian protein names are used.
